Sema3b: innate immunity interactions
Curated in InnateDB. Organism: Mus musculus.

Stat4 interacts with Sema3b (transcriptional regulation; Sema3b dna). chromatin immunoprecipitation array, CD4-positive helper T cell, PMID 19710469
Vdr interacts with Sema3b (physical association; Sema3b dna). chromatin immunoprecipitation assay, osteoblast, bone, PMID 28189595